Pathway figure: Dysregulated Toll‐like receptor signalling associated with advanced age
Paper: Innate immune responses in the ageing lung. D. M. Boe, et al. Clin Exp Immunol. 2017 Jan;187(1):16-25. PMC5167032, F2
Possible Homo sapiens genes, matched automatically to the figure's text: TLR4, TLR1, TLR2, MAL, IL6, IRAK4, IRAK1, IRAK2, TRAF6, MYD88

Caption: Dysregulated Toll‐like receptor signalling associated with advanced age. This figure depicts signalling pathways downstream of Toll‐like receptor signalling, some of which have been shown to be disrupted or altered with age. Dashed red boxes indicate specific pathway components known to be affected by ageing, as discussed in this review , , , , , .
